ModelSEED biochemistry: EC 3.1.15

1 reactions.

rxn17801 | venom exonuclease | H2O + Polynucleotide-Holder <=> Nucleoside-Monophosphates | EC 3.1.15.1; MetaCyc 3.1.15.1-RXN; also called venom phosphodiesterase; not balanced as written (CPDFORMERROR)